Organism: Buchnera aphidicola subsp. Acyrthosiphon pisum (strain APS) (Acyrthosiphon pisum symbiotic bacterium)

Member: Glucose-6-phosphate isomerase, gene pgi (BU573), UniProt P57636, EC 5.3.1.9
  alpha-D-glucose 6-phosphate = beta-D-fructose 6-phosphate [RHEA:11816]
  Location: Cytoplasm
  Function: Catalyzes the reversible isomerization of glucose-6-phosphate to fructose-6-phosphate.
  Evidence for the pathway: by sequence model
Member: Triosephosphate isomerase, gene tpiA (BU307), UniProt P57393, EC 5.3.1.1
  D-glyceraldehyde 3-phosphate = dihydroxyacetone phosphate [RHEA:18585]
  Location: Cytoplasm
  Function: Involved in the gluconeogenesis. Catalyzes stereospecifically the conversion of dihydroxyacetone phosphate (DHAP) to D-glyceraldehyde-3-phosphate (G3P).
  Evidence for the pathway: by sequence model

Pathway: gluconeogenesis (carbohydrate biosynthesis) in Buchnera aphidicola subsp. Acyrthosiphon pisum (strain APS) (Acyrthosiphon pisum symbiotic bacterium).
